One subsystem of Curated model of A. baumannii AYE (BioModels MODEL2406250007), a genome-scale metabolic model of Acinetobacter baumannii AYE: 24 reactions and 32 genes.

1. Glycerophosphodiester phosphodiesterase (Glycerophosphoethanolamine), EC 3.1.4.46, 3.1.4.2
   Sn-Glycero-3-phosphoethanolamine + H2O => Ethanolamine + Glycerol 3-phosphate + H+  (cytosol)
   Genes: ABAYE_RS03565 or ABAYE_RS04670

2. Ethanolamine ammonia-lyase, EC 4.3.1.7
   Ethanolamine => Acetaldehyde + Ammonium  (cytosol)
   Genes: ABAYE_RS07670 and ABAYE_RS07675

3. Glycerol-3-phosphate dehydrogenase (NADP), EC 1.1.1.94
   Glycerol 3-phosphate + NADP+ => Dihydroxyacetone phosphate + H+ + NADPH  (cytosol)
   Genes: ABAYE_RS06545

4. Glycerol-3-phosphate dehydrogenase (menaquinone-8)
   Glycerol 3-phosphate + Menaquinone 8 <=> Dihydroxyacetone phosphate + Menaquinol 8  (cytosol)
   Genes: ABAYE_RS04625

5. Glycerol 3 phosphate dehydrogenase  menaquinone 7
   Glycerol 3-phosphate + Menaquinone 7 <=> Dihydroxyacetone phosphate + Menaquinol 7  (cytosol)
   Genes: ABAYE_RS04625

6. Glycerol 3 phosphate dehydrogenase  NAD, EC 1.1.1.8, 1.1.1.94
   Dihydroxyacetone phosphate + H+ + NADH => Glycerol 3-phosphate + NAD+  (cytosol)
   Genes: ABAYE_RS06545

7. Glycerol-3-phosphate dehydrogenase (ubiquinone-8)
   Glycerol 3-phosphate + Ubiquinone-8 => Dihydroxyacetone phosphate + Ubiquinol-8  (cytosol)
   Genes: ABAYE_RS04625

8. Phosphatidylglycerol synthase (n-C16:0), EC 2.7.8.5
   CDP-1,2-dihexadecanoylglycerol + Glycerol 3-phosphate <=> CMP + H+ + Phosphatidylglycerophosphate (dihexadecanoyl, n-C16:0)  (cytosol)
   Genes: ABAYE_RS17215

9. Phosphatidylglycerol phosphate phosphatase (n-C16:0), EC 3.1.3.27
   H2O + Phosphatidylglycerophosphate (dihexadecanoyl, n-C16:0) => Phosphatidylglycerol (dihexadecanoyl, n-C16:0) + Phosphate  (cytosol)
   Genes: ABAYE_RS01000 or ABAYE_RS04295 or ABAYE_RS16270

10. CLS
   CDP-1,2-dihexadecanoylglycerol + Phosphatidylglycerol (dihexadecanoyl, n-C16:0) <=> Cardiolipin (tetrahexadecanoyl, n-C16:0) + CMP  (cytosol)

11. PLCG
   Phosphatidylglycerol (dihexadecanoyl, n-C16:0) <=> 1,2-Diacyl-sn-glycerol (dihexadecanoyl, n-C16:0) + Glycerol 3-phosphate  (cytosol)
   Genes: ABAYE_RS07965 or ABAYE_RS18975

12. Diacylglycerol kinase (n-C16:0), EC 2.7.1.107
   1,2-Diacyl-sn-glycerol (dihexadecanoyl, n-C16:0) + ATP => ADP + H+ + 1,2-dihexadecanoyl-sn-glycerol 3-phosphate  (cytosol)
   Genes: ABAYE_RS04660

13. CDP-diacylglycerol synthetase (n-C16:0), EC 2.7.7.41
   CTP + H+ + 1,2-dihexadecanoyl-sn-glycerol 3-phosphate <=> CDP-1,2-dihexadecanoylglycerol + Diphosphate  (cytosol)
   Genes: ABAYE_RS08240

14. Phosphatidylserine syntase (n-C16:0), EC 2.7.8.8
   CDP-1,2-dihexadecanoylglycerol + L-Serine <=> CMP + H+ + Phosphatidylserine (dihexadecanoyl, n-C16:0)  (cytosol)
   Genes: ABAYE_RS02880

15. Phosphatidylserine decarboxylase (n-C16:0), EC 4.1.1.65
   H+ + Phosphatidylserine (dihexadecanoyl, n-C16:0) => CO2 + Phosphatidylethanolamine (dihexadecanoyl, n-C16:0)  (cytosol)
   Genes: ABAYE_RS01060

16. PEPHL
   Phosphatidylethanolamine (dihexadecanoyl, n-C16:0) <=> 2-Acyl-sn-glycero-3-phosphoethanolamine (n-C16:0) + 0.041 Beta hydroxy dodecanoic acid + 0.015 Decanoic acid + 0.048 Dodecanoic acid + 0.017 Heptadecanoic acid + 0.016 Heptadecenoic acid + 0.281 Hexadecanoic acid + 0.192 Hexadecenoic acid + 0.008 Octadecanoic acid + 0.375 Octadecenoic acid + 0.003 Pentadecanoic acid + 0.003 Tetradecanoic acid  (cytosol)
   Genes: ABAYE_RS08555

17. AGLPACTF
   1-acyl-sn-glycerol 3-phosphate + 0.041 Beta hydroxy dodecanoic acid + 0.015 Decanoyl acyl carrier protein + 0.048 Dodecanoyl-[acp] + 0.017 Heptadecanoyl-ACP + 0.016 Heptadecenoyl-ACP + 0.281 Hexanoyl acyl carrier protein + 0.192 Hexadecenoyl-ACP + 0.008 Octanoyl acyl carrier protein + 0.375 Octadecenoyl-ACP + 0.003 Pentadecanoyl-ACP + 0.003 Tetradecanoyl-ACP <=> 0.958 Acyl carrier protein + 0.958 1,2-dihexadecanoyl-sn-glycerol 3-phosphate  (cytosol)
   Genes: ABAYE_RS03025

18. G3POACTF
   0.041 Beta hydroxy dodecanoic acid + 0.015 Decanoyl acyl carrier protein + 0.048 Dodecanoyl-[acp] + Glycerol 3-phosphate + 0.017 Heptadecanoyl-ACP + 0.016 Heptadecenoyl-ACP + 0.281 Hexanoyl acyl carrier protein + 0.192 Hexadecenoyl-ACP + 0.008 Octanoyl acyl carrier protein + 0.375 Octadecenoyl-ACP + 0.003 Pentadecanoyl-ACP + 0.003 Tetradecanoyl-ACP <=> 0.958 Acyl carrier protein + 1-acyl-sn-glycerol 3-phosphate  (cytosol)
   Genes: ABAYE_RS02500

19. PLCE
   Phosphatidylethanolamine (dihexadecanoyl, n-C16:0) <=> 1,2-Diacyl-sn-glycerol (dihexadecanoyl, n-C16:0) + Ethanolamine phosphate  (cytosol)
   Genes: ABAYE_RS07965 or ABAYE_RS18975

20. PLCC
   Phosphatidylcholine(16:0/16:0) <=> 1,2-Diacyl-sn-glycerol (dihexadecanoyl, n-C16:0) + Choline phosphate  (cytosol)
   Genes: ABAYE_RS07965 or ABAYE_RS18975

21. PSPHL
   Phosphatidylserine (dihexadecanoyl, n-C16:0) => 2-acyl-sn-glycero-3-phosphoserine + 0.041 Beta hydroxy dodecanoic acid + 0.015 Decanoic acid + 0.048 Dodecanoic acid + 0.017 Heptadecanoic acid + 0.016 Heptadecenoic acid + 0.281 Hexadecanoic acid + 0.192 Hexadecenoic acid + 0.008 Octadecanoic acid + 0.375 Octadecenoic acid + 0.003 Pentadecanoic acid + 0.003 Tetradecanoic acid  (cytosol)
   Genes: ABAYE_RS08555

22. ACTF
   Acetyl-CoA + Glycerol 3-phosphate => 2-acyl-sn-glycerol 3-phosphate + CoA  (cytosol)
   Genes: ABAYE_RS03025 or ABAYE_RS03670 or ABAYE_RS07930 or ABAYE_RS08700 or ABAYE_RS08895 or ABAYE_RS09345 or ABAYE_RS10950 or ABAYE_RS11935 or ABAYE_RS12375 or ABAYE_RS12475 or ABAYE3572 or ABAYE_RS19960 or ABAYE_RS18345 or ABAYE_RS18885

23. Glycerophosphodiester phosphodiesterase (Glycerophosphocholine), EC 3.1.4.46, 3.1.4.2
   Sn-Glycero-3-phosphocholine + H2O => Choline + Glycerol 3-phosphate + H+  (cytosol)
   Genes: ABAYE_RS03565 or ABAYE_RS04670

24. PCPHL
   Phosphatidylcholine(16:0/16:0) => 2-acyl-sn-glycero-3-phosphatidylcholine + 0.041 Beta hydroxy dodecanoic acid + 0.015 Decanoic acid + 0.048 Dodecanoic acid + 0.017 Heptadecanoic acid + 0.016 Heptadecenoic acid + 0.281 Hexadecanoic acid + 0.192 Hexadecenoic acid + 0.008 Octadecanoic acid + 0.375 Octadecenoic acid + 0.003 Pentadecanoic acid + 0.003 Tetradecanoic acid  (cytosol)
   Genes: ABAYE_RS08555

Subsystem: Glycerophospholipid metabolism